quinelorane
Rattus norvegicus, Comparative Toxicogenomics Database, MeSH C047726

Interactions in context:
- quinelorane binds to and results in increased activity of DRD2 protein (PMID 10728880)
